Asxl1 (MGI:MGI:2684063)
Organism: Mus musculus
Type: Gene Ontology causal activity model

Annotated activities:
- Asxl1 acts causally upstream of or within hemopoiesis [mutant phenotype: PMID 19861679]
- Asxl1 acts causally upstream of or within animal organ morphogenesis [mutant phenotype: PMID 19861679]
- Asxl1 acts causally upstream of or within bone development [mutant phenotype: PMID 22876197]
- Asxl1 acts causally upstream of or within hematopoietic or lymphoid organ development [mutant phenotype: PMID 19861679]
- Asxl1 acts causally upstream of or within cell morphogenesis [mutant phenotype: PMID 19861679]
- Asxl1 acts causally upstream of or within heart morphogenesis [mutant phenotype: PMID 24860998]
- Asxl1 acts causally upstream of or within bone marrow development [mutant phenotype: PMID 19861679]
- Asxl1 acts causally upstream of or within lung saccule development [mutant phenotype: PMID 24860998]
- Asxl1 acts causally upstream of or within homeostasis of number of cells [mutant phenotype: PMID 19861679]
- Asxl1 acts causally upstream of or within thymus development [mutant phenotype: PMID 19861679]
- Asxl1 has protein binding; input Ezh2 [physical interaction: PMID 24216483]
Other statements:
- Asxl1 (located in nucleus) [direct assay: PMID 24216483]